Pathway figure: Complex interplay between bacterial genetics, physiology, and biochemistry in the development of antibiotic resistance
Paper: Antibiotic Resistance: A Genetic and Physiological Perspective. Rania G. Elbaiomy, et al. MedComm (2020). 2025 Nov;6(11). PMC12579171, F3
Candidate Homo sapiens genes, from OCR of the figure and alias matching: CAT, AMT, DHPS, DHFR, ARNT

Caption: The complex interplay between bacterial genetics, physiology, and biochemistry in the development of antibiotic resistance. The intricate biochemical, physiological, and genetic mechanisms by which Gram‐negative bacteria evade antibiotics are depicted in this picture. The buildup of antibiotics such as tetracycline and chloramphenicol is prevented by active efflux mechanisms, even though they enter the cell through outer membrane porins (e.g., OmpF/OmpC). A system of AcrAB–TolC‐linked TetA/B transporters removes tetracycline, while MFS transporters (cmlA, floR) eliminate chloramphenicol. And to keep protein synthesis going, there's TetM, a GTPase‐active ribosomal protection protein that moves tetracycline out of the 70S ribosome. A key component of resistance is the deactivation of enzymes. The 50S subunit cannot bind chloramphenicol because it is acetylated by chloramphenicol acetyltransferase (CAT). Polymyxin exposure or low magnesium levels are environmental stresses that trigger the activation of genes like pmrC and arnT through two‐component systems (PhoQ/PhoP and PmrB/PmrA). Some examples of such genes include ArnT and PmrC, which code for lipid A‐modifying enzymes that decrease polymyxin binding by reducing the negative charge of the membrane. An additional regulator of this system is the mgrB gene. Enzymes other than those targeted by sulfonamides and trimethoprim, which block the folate pathway, are involved in resistance. Sulfonamides inhibit DHPS, whereas trimethoprim targets DHFR. Resistance genes (such as sul1/sul2 for DHPS and dfrA for DHFR, or folP and folA) expressed on chromosomes or plasmids keep folate synthesis going. Upstream of HPPK, enzymes such as FolB and FolK contribute to DHP synthesis from PABA. This complex resistance network comprises effluent removal pumps, enzymatic breakdown, membrane remodeling, and target alteration. Two‐component regulatory mechanisms coordinate these reactions. Resistance genes such as tet, cat, sul, dfr, cmlA, and floR can be horizontally transferred by mobile genetic elements, including plasmids and transposons, which accelerates the development of multidrug resistance in Gram‐negative populations. Figure created using BioRender
